YJL068C (SGD:S000003604)
Organism: Saccharomyces cerevisiae S288C
Type: Gene Ontology causal activity model

Annotated activities:
- YJL068C has S-formylglutathione hydrolase activity [PMID 10427036]
- YJL068C acts in formaldehyde catabolic process [PMID 10427036]
Other statements:
- YJL068C (located in cytosol) [PMID 10427036]